Compound: Haloperidol
KEGG compound C01814

## Properties
Formula: C21H23ClFNO2
Exact mass: 375.1401
Mol weight: 375.86

## Classification
Prodrugs [br08324.html]

## Comment
Same as: D00136

## Cross-references
CAS: 52-86-8
PubChem: 4938
ChEBI: 5613
PDB-CCD: GMJ[PDBj]
NIKKAJI: J1.365J
